2-Aminoethylphosphonate oxidase:oxygen oxidoreductase (phosphonoacetaldehyde-forming)
KEGG reaction R13389

Equation:
2-Aminoethylphosphonate + Oxygen + H2O <=> Phosphonoacetaldehyde + Ammonia + Hydrogen peroxide

Compounds:
* H2O (C00001, H2O)
* Oxygen (C00007, O2)
* Ammonia (C00014, NH3)
* Hydrogen peroxide (C00027, H2O2)
* Phosphonoacetaldehyde (C03167, C2H5O4P)
* 2-Aminoethylphosphonate (C03557, C2H8NO3P)

Substrate-product pairs:
* Phosphonoacetaldehyde / 2-Aminoethylphosphonate (RC00062)

Pathways:
* Phosphonate and phosphinate metabolism (map00440)
* Metabolic pathways (map01100)
* Microbial metabolism in diverse environments (map01120)

Enzymes:
* 2-(methylaminoethyl)phosphonate oxidase (EC 1.5.3.27)

Orthologs:
* 2-(methylaminoethyl)phosphonate oxidase (pbfD, K27877)
